Rtn4r (MGI:MGI:2136886)
GO-CAM causal activity model. Organism: Mus musculus.

Annotated activities:
- Rtn4r acts causally upstream of or within axonogenesis [direct assay: PMID 11201742]
- Rtn4r has protein binding; input Crtac1 [physical interaction: PMID 21817055]
- Rtn4r has protein binding; input Rtn4 [physical interaction: PMID 11201742]
- Rtn4r has protein binding; input Mag [physical interaction: PMID 12839991]
Other statements:
- Rtn4r (located in growth cone (part of olfactory lobe)) [direct assay: PMID 21817055]
- Rtn4r (located in plasma membrane) [direct assay: PMID 11201742]